Pathway figure: Genome-wide dissection of microRNA functions and co-targeting networks using gene-set signatures
Paper: Genome-wide dissection of microRNA functions and co-targeting networks using gene-set signatures. John S. Tsang, et al. Mol Cell. ;38(1):140-153. PMC3110938, Figure 2
Automatic matches of the figure's words to Homo sapiens gene names (unchecked): IGF1, HGF, INS, INSR, MAP3K3, PTPN1, RAC1, RHO, CDC42, PREX1, MTOR, CREB5

Caption: The orange repressive arrows depict high-quality putative targets of miR-1 in the PIP3 pathway in cardiac myocytes (see Experimental Procedures). The rest of the network is based on known interactions compiled from the literature (). See for network diagrams of other selected predictions discussed in the text.
